ACE mutation
KEGG variant 1636v1, Homo sapiens
Type: Loss of function
Gene: ACE  angiotensin-converting enzyme isoform 1 precursor

Variations:
- mutations; OmimVar: 106180

Networks:
- Renin-angiotensin-aldosterone signaling (nt06316)

Diseases:
- Renal tubular dysgenesis (H00575)

References:
- Gribouval O et al. Mutations in genes in the renin-angiotensin system are associated with autosomal recessive renal tubular dysgenesis. Nat Genet 37:964-8 (2005) doi:10.1038/ng1623
